MNXR193421: reaction in the MetaNetX namespace

Reaction: 2 CO2 (MNXM13) + 2 a reduced ferredoxin [iron-sulfur] cluster (MNXM169) + H(+) (MNXM1) + NADPH (MNXM738702) = 2 an oxidized ferredoxin [iron-sulfur] cluster (MNXM178) + 2 formate (MNXM39) + NADP(+) (MNXM5)
Mass and charge balanced.
Compounds:
- CO2 (MNXM13; chebi:16526), CO2, charge 0, SMILES O=C=O
- a reduced ferredoxin [iron-sulfur] cluster (MNXM169; metacycM:Reduced-ferredoxins), Fe2S2*8, charge 1, SMILES [*][*][Fe+2]1([*][*])[S-2][Fe+3]([*][*])([*][*])[S-2]1
- H(+) (MNXM1; mnx:PROTON), H, charge 1, SMILES [H+]
- NADPH (MNXM738702; chebi:57783), C21H26N7O17P3, charge -4, SMILES NC(=O)C1=CN([C@@H]2O[C@H](COP(=O)([O-])OP(=O)([O-])OC[C@H]3O[C@@H](N4C=NC5=C4N=CN=C5N)[C@H](OP(=O)([O-])[O-])[C@@H]3O)[C@@H](O)[C@H]2O)C=CC1
- an oxidized ferredoxin [iron-sulfur] cluster (MNXM178; metacycM:Oxidized-ferredoxins), Fe2S2*8, charge 2, SMILES [*][*][Fe+3]1([*][*])[S-2][Fe+3]([*][*])([*][*])[S-2]1
- formate (MNXM39; chebi:15740), CHO2, charge -1, SMILES [H]C(=O)[O-]
- NADP(+) (MNXM5; chebi:58349), C21H25N7O17P3, charge -3, SMILES NC(=O)C1=CC=C[N+]([C@@H]2O[C@H](COP(=O)([O-])OP(=O)([O-])OC[C@H]3O[C@@H](N4C=NC5=C4N=CN=C5N)[C@H](OP(=O)([O-])[O-])[C@@H]3O)[C@@H](O)[C@H]2O)=C1
EC numbers: 1.17.1.M4

The same reaction in each source database:
- MetaCyc RXN-21796: NADPH + 2 a reduced ferredoxin [iron-sulfur] cluster + H+ + 2 CO2 => NADP+ + 2 an oxidized ferredoxin [iron-sulfur] cluster + 2 formate
